Organism: Homo sapiens
Source: DisGeNet, disease

Members (22):
1. ALB, ATP7B, CAST, CD74, CSF3, FAS, FASLG, FST, GC, GFER, GPNMB, HGF, IL1RN, INHBA, INS, KRT18, KRT8, MAPK8, POMC, SCO1, SERPINC1, TNF

Category: Liver Failure, Acute